Left side:
- 3,6-dichloro-2-methoxybenzoate: CHEBI:141349; formula C8H5Cl2O3, charge -1; SMILES COc1c(Cl)ccc(Cl)c1C(=O)[O-]
- O2 [dioxygen]: CHEBI:15379; formula O2, charge 0; SMILES O=O
- 2 x reduced [2Fe-2S]-[ferredoxin]: GENERIC:10001; reactive part [2Fe-2S](1+) (CHEBI:33738)
- 2 x H(+) [hydron]: CHEBI:15378; formula H, charge 1; SMILES [H+]
Right side:
- 3,6-dichlorosalicylate: CHEBI:141350; formula C7H3Cl2O3, charge -1; SMILES O=C([O-])c1c(Cl)ccc(Cl)c1O
- formaldehyde: CHEBI:16842; formula CH2O, charge 0; SMILES C=O
- H2O [water]: CHEBI:15377; formula H2O, charge 0; SMILES O
- 2 x oxidized [2Fe-2S]-[ferredoxin]: GENERIC:10000; reactive part [2Fe-2S](2+) (CHEBI:33737)
Reaction SMILES (left to right): COC1=C(C(=O)[O-])C(Cl)=CC=C1Cl.S1[Fe]S[Fe+]1.S1[Fe]S[Fe+]1.O=O.[H+].[H+]>>O=C([O-])C1=C(Cl)C=CC(Cl)=C1O.[H]C([H])=O.S1[Fe+]S[Fe+]1.S1[Fe+]S[Fe+]1.[H]O[H]
Status: approved, chemically balanced.

Enzymes curated in Swiss-Prot (1 proteins, 1 organisms):
- Stenotrophomonas maltophilia (Pseudomonas maltophilia) (Xanthomonas maltophilia): ddmC, Dicamba O-demethylase, oxygenase component (Q5S3I3; experimental; PMID:15820213, PMID:15855162, PMID:16535584, PMID:19616009)

Literature: PMID:15820213

These participants make up RHEA:57016: 3,6-dichloro-2-methoxybenzoate + 2 reduced [2Fe-2S]-[ferredoxin] + O2 + 2 H(+) = 3,6-dichlorosalicylate + formaldehyde + 2 oxidized [2Fe-2S]-[ferredoxin] + H2O
